Navigating the Central Nervous System (CNS): A Pharmacokinetic Approach to the Treatment of CNS Tumors, Glioblastoma Multiforme (GBM), in Particular
Navigating the Central Nervous System (CNS): A Pharmacokinetic Approach to the Treatment of CNS Tumors, Glioblastoma Multiforme (GBM), in Particular. Dorota Bartusik-Aebisher, et al. Int J Mol Sci. 2025 Oct;26(19). PMC12525253, F3

Role of bradykinin as biochemical modulator of tumor BBB permeability; entire signaling pathway is described below

Possible Homo sapiens genes, matched automatically to the figure's text: GC, BDKRB2, LARGE1, HSPG2, PLCE1, PLCZ1, PLCB1, PLCB2, PLCB3, PLCB4, PLCD1, PLCD3, PLCD4, PLCG1, PLCG2, MTG1, PRRT2, PRKCA, PRKCB, PRKCD, PRKCE, PRKCG, PRKCH, PRKCI, PRKCQ, PRKCZ, PRKD3, MAPK1, MAPK3, MAPK11, MAPK12, MAPK13, MAPK14, MAPK8, MAPK9, MAPK10, PLA2G1B, PLA2G2A, PLA2G6, PLA2G3, PLA2G5, PLA2G7, PLA2G10, PLA2G12A, PLA2G12B, PLA2G2C, PLA2G2D, PLA2G2E, PLA2G2F, PLA2G4A, PLA2G4C, PLA2G4D, NOS3, ENO4
